Cdon (MGI:MGI:1926387)
GO-CAM causal activity model. Organism: Mus musculus.

Annotated activities:
- Cdon acts causally upstream of or within positive regulation of neuron differentiation [mutant phenotype: PMID 16648472, PMID 19244314]
- Cdon acts causally upstream of or within positive regulation of transcription by RNA polymerase II [genetic interaction: PMID 16648472]
- Cdon acts causally upstream of or within positive regulation of neural precursor cell proliferation [mutant phenotype: PMID 16648472]
- Cdon acts causally upstream of or within embryonic morphogenesis [genetic interaction: PMID 17504941]
- Cdon acts causally upstream of or within cell fate specification [genetic interaction: PMID 16647304]
- Cdon acts causally upstream of or within regulation of neuron differentiation [mutant phenotype: PMID 16648472]
- Cdon acts causally upstream of or within positive regulation of small GTPase mediated signal transduction [mutant phenotype: PMID 19244314]
- Cdon acts causally upstream of or within striated muscle cell differentiation [genetic interaction: PMID 20160094]
- Cdon acts causally upstream of or within positive regulation of transcription by RNA polymerase II (input Ckm) [genetic interaction: PMID 15572127]
- Cdon acts causally upstream of or within embryonic body morphogenesis [genetic interaction: PMID 16647304]
- Cdon acts causally upstream of or within myoblast fusion [mutant phenotype: PMID 15520228]
- Cdon acts causally upstream of or within smoothened signaling pathway [genetic interaction: PMID 16647304]
- Cdon acts causally upstream of or within regulation of protein binding [direct assay: PMID 16648472]
- Cdon acts causally upstream of or within cerebral cortex development (results in development of cerebral cortex) [mutant phenotype: PMID 16648472]
- Cdon acts causally upstream of or within anterior/posterior pattern specification (occurs in retina) [mutant phenotype: PMID 19754878]
- Cdon acts causally upstream of or within skeletal muscle satellite cell differentiation (occurs in skeletal muscle tissue; results in acquisition of features of skeletal muscle satellite cell) [mutant phenotype: PMID 15572127]
- Cdon acts causally upstream of or within positive regulation of protein phosphorylation [direct assay: PMID 15572127]
- Cdon acts causally upstream of or within positive regulation of MAPK cascade [genetic interaction: PMID 20160094]
- Cdon acts causally upstream of or within positive regulation of skeletal muscle tissue development [mutant phenotype: PMID 15572127]
- Cdon acts causally upstream of or within lens development in camera-type eye (results in development of lens) [mutant phenotype: PMID 19754878]
- Cdon acts causally upstream of or within regulation of striated muscle tissue development [sequence orthology: PMID 11782431]
- Cdon acts causally upstream of or within embryonic retina morphogenesis in camera-type eye [mutant phenotype: PMID 19754878]
- Cdon has protein binding; input Shh [physical interaction: PMID 17086203]
- Cdon has protein binding; input Mapk14 [physical interaction: PMID 20160094]
- Cdon has protein binding; input Cdh2 [physical interaction: PMID 20160094]
Other statements:
- Cdon (located in cell surface) [sequence orthology: GO_REF:0000008]
- Cdon (located in plasma membrane) [sequence orthology: PMID 11782431]